Reaction: H+ + NADPH + m-Nitrobenzaldehyde <-> NADP+ + m-Nitrobenzyl alcohol (SABIO-RK)

Canis familiaris: trans-1,2-dihydrobenzene-1,2-diol dehydrogenase (EC 1.3.1.20), DHDH (Q9TV68). Source: Purification and characterization of dimeric dihydrodiol dehydrogenase from dog liver (PMID 7852295).
  NADPH + m-Nitrobenzaldehyde + H+ => NADP+ + m-Nitrobenzyl alcohol; tissue liver; rate law Michaelis-Menten; pH 7.5, 25 °C; concentration(NADPH) 0.0001 M, Vmax/Km(m-Nitrobenzaldehyde) 0.07833 l g^-1 s^-1, Vmax 0.0001103 mol s^-1 g^-1, Km(m-Nitrobenzaldehyde) 0.0014 M
Gallus gallus: alcohol dehydrogenase (NADP+) (EC 1.1.1.2). Source: Isolation and characterization of multiforms of aldehyde reductase in chicken kidney (PMID 6343086).
  NADPH + H+ + m-Nitrobenzaldehyde => m-Nitrobenzyl alcohol + NADP+; tissue kidney; rate law Michaelis-Menten; pH 6, 25 °C; Vmax 4e-05 mol s^-1 g^-1, concentration(NADPH) 8e-05 M, Km(m-Nitrobenzaldehyde) 0.0039 M
  H+ + m-Nitrobenzaldehyde + NADPH => m-Nitrobenzyl alcohol + NADP+; tissue kidney; rate law Michaelis-Menten; pH 6, 25 °C; Vmax 9.467e-05 mol s^-1 g^-1, Km(m-Nitrobenzaldehyde) 8.2e-05 M, concentration(NADPH) 8e-05 M
  m-Nitrobenzaldehyde + NADPH + H+ => NADP+ + m-Nitrobenzyl alcohol; tissue kidney; rate law Michaelis-Menten; pH 6, 25 °C; Km(m-Nitrobenzaldehyde) 0.004 M, Vmax 3.667e-05 mol s^-1 g^-1, concentration(NADPH) 8e-05 M
Gallus gallus: aldehyde reductase (EC 1.1.1.21). Source: Isolation and characterization of multiforms of aldehyde reductase in chicken kidney (PMID 6343086).
  m-Nitrobenzaldehyde + H+ + NADPH => NADP+ + m-Nitrobenzyl alcohol; tissue kidney; rate law Michaelis-Menten; pH 6, 25 °C; concentration(NADPH) 8e-05 M, Km(m-Nitrobenzaldehyde) 0.0072 M, Vmax 4.167e-05 mol s^-1 g^-1
  NADPH + H+ + m-Nitrobenzaldehyde => m-Nitrobenzyl alcohol + NADP+; tissue kidney; rate law Michaelis-Menten; pH 6, 25 °C; Km(m-Nitrobenzaldehyde) 0.01 M, Vmax 4.167e-05 mol s^-1 g^-1, concentration(NADPH) 8e-05 M
Homo sapiens: carbonyl reductase (NADPH) (EC 1.1.1.184), CBR1 (P16152). Source: Properties and tissue distribution of mouse monomeric carbonyl reductase (PMID 9743262).
  NADPH + H+ + m-Nitrobenzaldehyde => NADP+ + m-Nitrobenzyl alcohol; tissue liver; rate law Michaelis-Menten; recombinant; pH 7, 25 °C; Km(m-Nitrobenzaldehyde) 0.0023 M, concentration(NADPH) 7.5e-05 M, Vmax 8.333e-05 mol s^-1 g^-1
Homo sapiens: glucuronate reductase (EC 1.1.1.19). Source: Polyol-pathway enzymes of human brain. Partial purification and properties of aldose reductase and hexonate dehydrogenase (PMID 6773519).
  H+ + m-Nitrobenzaldehyde + NADPH => m-Nitrobenzyl alcohol + NADP+; tissue brain; rate law Michaelis-Menten; pH 6.2, 30 °C; Km(m-Nitrobenzaldehyde) 0.0024 M, concentration(NADPH) 0.00012 M
Homo sapiens: alcohol dehydrogenase (NADP+) (EC 1.1.1.2).
  m-Nitrobenzaldehyde + H+ + NADPH => m-Nitrobenzyl alcohol + NADP+; rate law Michaelis-Menten; recombinant; pH 7, 25 °C; kcat/Km(m-Nitrobenzaldehyde) 500 M^-1 s^-1, Km(m-Nitrobenzaldehyde) 0.000979 ± 8.4e-05 M, concentration(NADPH) 0.0002 M, kcat 0.55 ± 0.05 s^-1
  H+ + m-Nitrobenzaldehyde + NADPH => NADP+ + m-Nitrobenzyl alcohol; rate law Michaelis-Menten; recombinant; pH 7, 25 °C; concentration(NADPH) 0.0002 M, kcat 1.683 ± 0.01667 s^-1, Km(m-Nitrobenzaldehyde) 0.001008 ± 6e-06 M, kcat/Km(m-Nitrobenzaldehyde) 1667 M^-1 s^-1
Homo sapiens: alcohol dehydrogenase (NADP+) (EC 1.1.1.2), AKR1A1 (P14550). Source: Purification and properties of NADPH-dependent aldehyde reductase from human liver (PMID 16919).
  m-Nitrobenzaldehyde + NADPH + H+ => m-Nitrobenzyl alcohol + NADP+; tissue liver; rate law Michaelis-Menten; pH 7, 25 °C; kcat 4.7 s^-1, concentration(NADPH) 0.0001 M, Km(m-Nitrobenzaldehyde) 0.0024 M
Homo sapiens: aldehyde reductase (EC 1.1.1.21), AKR1B10 (O60218). Source: Identification and characterization of a novel human aldose reductase-like gene (PMID 9565553).
  m-Nitrobenzaldehyde + NADPH + H+ => m-Nitrobenzyl alcohol + NADP+; rate law Michaelis-Menten; recombinant; pH 7, 30 °C; concentration(NADPH) 0.0002 M, Km(m-Nitrobenzaldehyde) 1.8e-05 M, concentration(m-Nitrobenzaldehyde) 0 to 0.00025 M, kcat 35.47 s^-1
Homo sapiens: aldehyde reductase (EC 1.1.1.21), AKR1B1 (P15121). Source: Identification and characterization of a novel human aldose reductase-like gene (PMID 9565553).
  H+ + m-Nitrobenzaldehyde + NADPH => m-Nitrobenzyl alcohol + NADP+; rate law Michaelis-Menten; recombinant; pH 6.2, 30 °C; concentration(NADPH) 0.0002 M, concentration(m-Nitrobenzaldehyde) 0 to 0.00025 M, kcat 5.717 s^-1, Km(m-Nitrobenzaldehyde) 1.4e-05 M
Homo sapiens: 3alpha-hydroxysteroid dehydrogenase (A-specific) (EC 1.1.1.213), AKR1C2 (P52895). Source: Structural and functional comparison of two human liver dihydrodiol dehydrogenases associated with 3 alpha-hydroxysteroid dehydrogenase activity (PMID 1554355).
  m-Nitrobenzaldehyde + NADPH + H+ => m-Nitrobenzyl alcohol + NADP+; tissue liver; rate law Michaelis-Menten; pH 7.4, 25 °C; concentration(NADPH) 0.0001 M, kcat 0.0155 s^-1, Km(m-Nitrobenzaldehyde) 2e-06 M
Homo sapiens: 3alpha-hydroxysteroid dehydrogenase (B-specific) (EC 1.1.1.50), AKR1C4 (P17516). Source: Structural and functional comparison of two human liver dihydrodiol dehydrogenases associated with 3 alpha-hydroxysteroid dehydrogenase activity (PMID 1554355).
  H+ + m-Nitrobenzaldehyde + NADPH => NADP+ + m-Nitrobenzyl alcohol; tissue liver; rate law Michaelis-Menten; pH 7.4, 25 °C; Km(m-Nitrobenzaldehyde) 1.7e-05 M, kcat 0.035 s^-1, concentration(NADPH) 0.0001 M
Mus musculus: With NAD(+) or NADP(+) as acceptor (EC 1.1.1). Source: Mouse liver dihydrodiol dehydrogenases. Identity of the predominant and a minor form with 17 beta-hydroxysteroid dehydrogenase and aldehyde reductase (PMID 3276326).
  H+ + NADPH + m-Nitrobenzaldehyde => m-Nitrobenzyl alcohol + NADP+; tissue liver; pH 6, 25 °C; concentration(NADPH) 8e-05 M, Km(m-Nitrobenzaldehyde) 0.0013 M, Vmax 0.0001103 mol s^-1 g^-1
Mus musculus: With NAD(+) or NADP(+) as acceptor (EC 1.1.1), Akr1c21 (Q91WR5). Source: Mouse liver dihydrodiol dehydrogenases. Identity of the predominant and a minor form with 17 beta-hydroxysteroid dehydrogenase and aldehyde reductase (PMID 3276326).
  H+ + m-Nitrobenzaldehyde + NADPH => NADP+ + m-Nitrobenzyl alcohol; tissue liver; pH 6, 25 °C; concentration(NADPH) 8e-05 M, Km(m-Nitrobenzaldehyde) 5.8e-05 M, Vmax 2.383e-05 mol s^-1 g^-1
Mus musculus: carbonyl reductase (NADPH) (EC 1.1.1.184), Cbr1 (P48758). Source: Properties and tissue distribution of mouse monomeric carbonyl reductase (PMID 9743262).
  m-Nitrobenzaldehyde + NADPH + H+ => NADP+ + m-Nitrobenzyl alcohol; tissue cerebellum; rate law Michaelis-Menten; recombinant; pH 7, 25 °C; Km(m-Nitrobenzaldehyde) 0.0003 M, concentration(NADPH) 7.5e-05 M, Vmax 9e-05 mol s^-1 g^-1
Mus musculus: alcohol dehydrogenase (NADP+) (EC 1.1.1.2). Source: Resolution and partial characterization of two aldehyde reductases of mammalian liver (PMID 15991).
  NADPH + m-Nitrobenzaldehyde => m-Nitrobenzyl alcohol + NADP+; tissue liver; pH 6.4, 25 °C; Km(m-Nitrobenzaldehyde) 0.000526 M, concentration(NADPH) 7.5e-05 M, Vmax 0.0008333 katal l^-1
Mus musculus: alcohol dehydrogenase (NADP+) (EC 1.1.1.2), Akr1a1 (Q9JII6). Source: Resolution and partial characterization of two aldehyde reductases of mammalian liver (PMID 15991).
  m-Nitrobenzaldehyde + NADPH => m-Nitrobenzyl alcohol + NADP+; tissue liver; pH 5.4, 25 °C; Vmax 5.75e-05 katal l^-1, Km(m-Nitrobenzaldehyde) 3.3e-05 M, concentration(NADPH) 7.5e-05 M
Rattus norvegicus: trans-1,2-dihydrobenzene-1,2-diol dehydrogenase (EC 1.3.1.20). Source: Identity of dihydrodiol dehydrogenase and 3 alpha-hydroxysteroid dehydrogenase in rat but not in rabbit liver cytosol (PMID 6202552).
  NADPH + m-Nitrobenzaldehyde + H+ => m-Nitrobenzyl alcohol + NADP+; tissue liver; rate law Michaelis-Menten; pH 7, 37 °C; concentration(NADPH) 0.0002 M, Km(m-Nitrobenzaldehyde) 0.0009 M, kcat 2.4 s^-1
Sus scrofa: trans-1,2-dihydrobenzene-1,2-diol dehydrogenase (EC 1.3.1.20), DHDH (Q9TV69). Source: Inhibition of dimeric dihydrodiol dehydrogenases of rabbit and pig lens by ascorbic acid (PMID 2018468).
  m-Nitrobenzaldehyde + NADPH + H+ => m-Nitrobenzyl alcohol + NADP+; tissue lens; rate law Sequential Bi Bi; pH 7.5, 25 °C; concentration(m-Nitrobenzaldehyde) 0.0002 to 0.001 M, concentration(NADPH) 4.44e-06 to 4e-05 M, Ki(NADPH) 4e-06 ± 3e-07 M, Km(NADPH) 4.7e-06 ± 2e-07 M, Km(m-Nitrobenzaldehyde) 0.00026 ± 0.0001 M, Vmax 8.267e-05 ± 8.333e-07 mol s^-1 g^-1
  NADPH + H+ + m-Nitrobenzaldehyde => NADP+ + m-Nitrobenzyl alcohol; tissue lens; rate law Competitive product inhibition; pH 7.5, 25 °C; concentration(NADPH) 5e-06 to 8e-05 M, Ki(NADP+) 7e-06 M, concentration(m-Nitrobenzaldehyde) 0.0002 M
  NADPH + H+ + m-Nitrobenzaldehyde => m-Nitrobenzyl alcohol + NADP+; tissue lens; rate law Competitive product inhibition; pH 7.5, 25 °C; Ki(NADP+) 3e-06 M, concentration(NADPH) 5e-06 to 8e-05 M, concentration(m-Nitrobenzaldehyde) 0.001 M
  m-Nitrobenzaldehyde + H+ + NADPH => m-Nitrobenzyl alcohol + NADP+; tissue lens; rate law Noncompetitive product inhibition; pH 7.5, 25 °C; concentration(m-Nitrobenzaldehyde) 0.0002 to 0.001 M, Ki(NADP+) 2.5e-05 M, Ki(NADP+) 9e-06 M, concentration(NADPH) 4e-06 M
  H+ + m-Nitrobenzaldehyde + NADPH => m-Nitrobenzyl alcohol + NADP+; tissue lens; rate law Noncompetitive product inhibition; pH 7.5, 25 °C; Ki(NADP+) 0.00018 M, concentration(m-Nitrobenzaldehyde) 0.0002 to 0.001 M, concentration(NADPH) 0.0001 M, Ki(NADP+) 0.00015 M
  m-Nitrobenzaldehyde + H+ + NADPH => NADP+ + m-Nitrobenzyl alcohol; tissue lens; rate law Noncompetitive product inhibition; pH 7.5, 25 °C; concentration(m-Nitrobenzaldehyde) 0.0002 M, Ki(m-Nitrobenzyl alcohol) 0.0052 M, Ki(m-Nitrobenzyl alcohol) 0.016 M, concentration(NADPH) 5e-06 to 8e-05 M
  m-Nitrobenzaldehyde + H+ + NADPH => m-Nitrobenzyl alcohol + NADP+; tissue lens; rate law Uncompetitive product inhibition; pH 7.5, 25 °C; concentration(NADPH) 5e-06 to 8e-05 M, concentration(m-Nitrobenzaldehyde) 0.001 M, Ki(m-Nitrobenzyl alcohol) 0.002 M
  NADPH + m-Nitrobenzaldehyde + H+ => NADP+ + m-Nitrobenzyl alcohol; tissue lens; rate law Noncompetitive product inhibition; pH 7.5, 25 °C; concentration(NADPH) 4e-06 M, Ki(m-Nitrobenzyl alcohol) 0.0066 M, Ki(m-Nitrobenzyl alcohol) 0.0013 M, concentration(m-Nitrobenzaldehyde) 0.0002 to 0.001 M
  H+ + NADPH + m-Nitrobenzaldehyde => m-Nitrobenzyl alcohol + NADP+; tissue lens; rate law Noncompetitive product inhibition; pH 7.5, 25 °C; Ki(m-Nitrobenzyl alcohol) 0.0019 M, concentration(NADPH) 0.0001 M, Ki(m-Nitrobenzyl alcohol) 0.0028 M, concentration(m-Nitrobenzaldehyde) 0.0002 to 0.001 M
  m-Nitrobenzaldehyde + NADPH + H+ => NADP+ + m-Nitrobenzyl alcohol; tissue lens; inhibited by L-Ascorbate; rate law Uncompetitive inhibition; pH 7.5, 25 °C; concentration(m-Nitrobenzaldehyde) 0.001 M, concentration(NADPH) 4.7e-06 to 4.7e-05 M, Ki(L-Ascorbate) 6.5e-05 M
  m-Nitrobenzaldehyde + H+ + NADPH => NADP+ + m-Nitrobenzyl alcohol; tissue lens; inhibited by L-Ascorbate; rate law Uncompetitive inhibition; pH 7.5, 25 °C; Ki(L-Ascorbate) 8.2e-05 M, concentration(NADPH) 0.0001 M, concentration(m-Nitrobenzaldehyde) 6.5e-05 to 0.0013 M
  NADPH + m-Nitrobenzaldehyde + H+ => m-Nitrobenzyl alcohol + NADP+; tissue lens; inhibited by Isoascorbate; rate law Uncompetitive inhibition; pH 7.5, 25 °C; concentration(m-Nitrobenzaldehyde) 0.001 M, concentration(NADPH) 4.7e-06 to 4.7e-05 M, Ki(Isoascorbate) 1e-05 M
  NADPH + m-Nitrobenzaldehyde + H+ => NADP+ + m-Nitrobenzyl alcohol; tissue lens; inhibited by Isoascorbate; rate law Uncompetitive inhibition; pH 7.5, 25 °C; Ki(Isoascorbate) 1.2e-05 M, concentration(NADPH) 0.0001 M, concentration(m-Nitrobenzaldehyde) 6.5e-05 to 0.0013 M